# 1,2-diacylglycerol-3-alpha-glucose alpha-1,2-glucosyltransferase
KEGG ortholog K13677
Symbol: dgs, bgsA
EC: 2.4.1.208

[Reactions catalysed]
  UDP-glucose + 1,2-Diacyl-3-alpha-D-glucosyl-sn-glycerol <=> UDP + alpha-Kojibiosyldiacylglycerol (R05164)

[Pathways]
  Glycerolipid metabolism (map00561)
  Metabolic pathways (map01100)

[Functional classification]
  KEGG Orthology (KO) > Brite Hierarchies > Protein families: metabolism > Glycosyltransferases
  Enzymes > 2. Transferases > 2.4  Glycosyltransferases > 2.4.1  Hexosyltransferases > 2.4.1.208  diglucosyl diacylglycerol synthase (1,2-linking)
  Glycosyltransferases > Glycan extension > Glycolipid

[Cross-references]
  COG: COG0438
  GO: 0047257
  CAZy: GT4

[References]
  Edman M et al. Structural features of glycosyltransferases synthesizing major bilayer and nonbilayer-prone membrane lipids in Acholeplasma laidlawii and Streptococcus pneumoniae. J Biol Chem 278:8420-8 (2003) doi:10.1074/jbc.M211492200
